An enzyme class
Reactions measured:
- 2 H+ + 2 NADPH + O2 <-> 2 H2O + 2 NADP+
- Methanol + H2O2 <-> 2 H2O + Formaldehyde
- L-Ascorbate + H2O2 <-> 2 H2O + Dehydroascorbate
- L-Phenylalanine <-> 2-Phenylacetamide
- Coniferyl alcohol <-> Lignin
- H2O2 + Donor <-> 2 H2O + Oxidized donor
- Sinapyl alcohol <-> Lignin
- 4-Coumaryl alcohol <-> Lignin
- Reduced acceptor + 5-Hydroperoxy-6-trans-8,11,14-cis-eicosatetraenoate <-> H2O + Acceptor + 5-Hydroxyeicosatetraenoate
- H2O2 + Nitrite + N(alpha)-t-Butoxycarbonyl-L-tryptophanyl-glycineethylester <-> H2O + Nitro compound
- H2O2 + Nitrite + N-Acetyl-L-tryptophanamide <-> H2O + Nitro compound
- H2O2 + Nitrite + N-Acetyl-L-tryptophanethylester <-> H2O + Nitro compound
- H2O2 + 4-Cresol <-> H2O + 4-Methylcatechol
- H2O2 + 2,2'-Azino-bis(3-ethylbenzthiazoline-6-sulfonic acid) <-> 2 H2O + Oxidized 2,2'-azino-bis(3-ethylbenzthiazoline-6-sulfonic acid)
- H2O2 + Ferulate <-> 2 H2O + Oxidized donor
- H2O2 + Coniferyl alcohol <-> 2 H2O + Coniferaldehyde
- H2O2 + Guaiacol <-> 2 H2O + Tetraguaiacol
- H2O2 + 4-Methoxy-alpha-naphthol <-> 2 H2O + Oxidized donor
- H2O2 + Guaiacol <-> 2 H2O + Oxidized donor
- H2O2 + 2,3-Dimethoxyphenol <-> 2 H2O + Oxidized donor
- H2O2 + 2-Chloro-4-methoxyphenol <-> 2 H2O + Oxidized donor
- H2O2 + 3,4-Dimethoxyphenol <-> 2 H2O + Oxidized donor
- H2O2 + 3,5-Dimethoxyphenol <-> 2 H2O + Oxidized donor
- H2O2 + m-Hydroxyanisole <-> 2 H2O + Oxidized donor
- H2O2 + o-Toluidine <-> 2 H2O + Oxidized donor
- H2O2 + Phloretate <-> 2 H2O + Oxidized donor
- H2O2 + Tetramethylphenylenediamine <-> 2 H2O + Oxidized donor
- H2O2 + 2 2,4-Dichlorophenol <-> HCl + 2-Chloro-6-(2,4-dichlorophenoxy)-1,4-benzoquinone
- H2O2 + DL-Adrenaline <-> 2 H2O + Oxidized donor
- H2O2 + D-Adrenaline <-> 2 H2O + Oxidized donor
- H2O2 + D-Dopa <-> 2 H2O + Oxidized donor
- H2O2 + D-Isoproterenol <-> 2 H2O + Oxidized donor
- H2O2 + DL-alpha-Methyldopa <-> 2 H2O + Oxidized donor
- H2O2 + DL-Dopa <-> 2 H2O + Oxidized donor
- H2O2 + D-Tyrosine <-> 2 H2O + Oxidized donor
- H2O2 + Isoproterenol <-> 2 H2O + Oxidized donor
- H2O2 + L-alpha-Methyldopa <-> 2 H2O + Oxidized donor
- H2O2 + L-Dopa <-> 2 H2O + Oxidized donor
- H2O2 + Levisoprenaline <-> 2 H2O + Oxidized donor
- L-Tyrosine + H2O2 <-> 2 H2O + Oxidized donor
- H2O2 + L-Tyrosinol <-> 2 H2O + Oxidized donor
- H2O2 + Tyrosine <-> 2 H2O + Oxidized donor
- H2O2 + D-Tyrosinol <-> 2 H2O + Oxidized donor
- H2O2 + 2 4-Isopropylphenol <-> 2 H2O + 2 4-Isopropylphenoxy radical
- H2O2 + 2 4-Ethylphenol <-> 2 H2O + 2 4-Ethylphenoxy radical
- H2O2 + 2 4-Methoxyphenol <-> 2 H2O + 2 4-Methoxyphenoxy radical
- H2O2 + 2 p-Hydroxybenzyl alcohol <-> 2 H2O + 2 4-(Hydroxymethyl)phenoxy radical
- H2O2 + 2 4-Hydroxybenzaldehyde <-> 2 H2O + 2 4-Formylphenoxy radical
- H2O2 + 2 Aniline <-> 2 H2O + 2 Anilino radical
- H2O2 + 2 p-Toluidine <-> 2 H2O + 2 4-Methylanilino radical
- H2O2 + 2 4-Hydroxybenzoate <-> 2 H2O + 2 4-Carboxyphenoxy radical
- H2O2 + 2 4-tert-Butylphenol <-> 2 H2O + 2 4-tert-Butylphenoxy radical
- H2O2 + 2,4-Dichlorophenol <-> 2 H2O + Oxidized donor
- H2O2 + 2 3,3',5,5'-Tetramethylbenzidine <-> 2 H2O + 2 4-(4-Imino-3,5-dimethylcyclohexa-2,5-dien-1-ylidene)-2,6-dimethylcyclohexa-2,5-dien-1-imine
- H2O2 + 2 4-Cresol <-> 2 H2O + 2 4-Methylphenoxy radical
- H2O2 + 2 Phenol <-> 2 H2O + 2 Phenoxy radical
- H2O2 + 2 p-Anisidine <-> 2 H2O + 2 4-Methoxyanilino radical
- H2O2 + 2 m-Toluidine <-> 2 H2O + 2 3-Methylanilino radical
- H2O2 + 2 N,N-Dimethyl-1,4-phenylenediamine <-> 2 H2O + 2 4-Amino-N,N-dimethylanilino radical
- H2O2 + Sinapate <-> 2 H2O + Oxidized donor
- H2O2 + Sinapoylcholine <-> 2 H2O + Oxidized donor
- H2O2 + 4-Methylcatechol <-> 2 H2O + 4-Methyl-o-benzoquinone
- H2O2 + Catechol <-> 2 H2O + 1,2-Benzoquinone
- H2O2 + 4-tert-Butylcatechol <-> 2 H2O + 4-tert-Butyl-o-benzoquinone
- H2O2 + 1,2,3-Trihydroxybenzene <-> 2 H2O + Oxidized pyrogallol
- H2O2 + 3,4-Dihydroxyphenyl propionic acid <-> 2 H2O + 3,4-Dihydro-3,4-dioxobenzenepropanoic acid
- H2O2 + 3,4-Dihydroxyphenylacetate <-> 2 H2O + 2-(3,4-Dioxocyclohexa-1,5-dien-1-yl)acetic acid
- H2O2 + Epinine <-> 2 H2O + Oxidized epinine
- H2O2 + Dopamine <-> 2 H2O + Oxidized dopamine
- H2O2 + Levisoprenaline <-> 2 H2O + Oxidized L-isoproterenol
- H2O2 + L-Noradrenaline <-> 2 H2O + Oxidized L-noradrenaline
- H2O2 + N-Acetyldopamine <-> 2 H2O + N-Acetyldopamine quinone
- H2O2 + 2 2,2'-Dihydroxyazobenzene <-> 2 H2O + 2 oxidized 2,2'-Dihydroxyazobenzene

EC 1.11.1.7, peroxidase (SABIO-RK enzyme)
Other names: phenolic donor:hydrogen-peroxide oxidoreductase; lactoperoxidase; guaiacol peroxidase; plant peroxidase; Japanese radish peroxidase; horseradish peroxidase (HRP); soybean peroxidase (SBP); extensin peroxidase; heme peroxidase; oxyperoxidase; protoheme peroxidase; pyrocatechol peroxidase; scopoletin peroxidase, Coprinus cinereus peroxidase, Arthromyces ramosus peroxidase
Class: Oxidoreductases > Acting on a peroxide as acceptor (peroxidases) > Peroxidase